MIF: pathway-derived functional interactions
Reactome functional interaction network. Organism: Homo sapiens.

- MIF is acted on by [expression control] CTCF, RARA, RARB, RARG.
- MIF is functionally linked, without direction, to [same complex, shared input] CD74.